Automatic matches of the figure's words to Homo sapiens gene names (unchecked): ULK2, ATG7, ATG12, ATG3, WIPI2

Caption: The process and mechanism of autophagy signals that activate the autophagic process (initiation) typically originate from various conditions of stress, such as starvation, hypoxia, oxidative stress, protein aggregation, endoplasmic reticulum (ER) stress and others. The common target of these signaling pathways is the uncoordinated 51-like kinase (ULK) complex (consisting of ULK1/2, ATG13, FIP200 and ATG101) and cause ULK complex translocate to a domain of ER. Upon entry into the ER, the ULK complex initiates nucleation of the phagophore by phosphorylating the class III PI3K complex I (consisting of Beclin-1, PIK3C3/VPS34, PIK3R4/p150, AMBRA1 and ATG14/Barkor). At present, the source of membranes involved in the formation of phagophore remains unclear, possibly ER, mitochondria, Golgi and plasma membrane. After phagophore formation, it will expand and separate damaged organelles (including ER, ribosomes and mitochondria, etc.) and misfolded proteins. As the phagophore expands, the membrane bends, eventually forming a bilayer membrane structure-autophagosome. The ATG12-ATG5-ATg16L1 complex and the LC3-phosphatidylethanolamine (PE) conjugate play an important role during phagophore elongation and closure. Finally, autophagosomes fuse with lysosomes to form autophagosomes and the cargo in autophagosomes is degraded by acid hydrolases in lysosomes. In addition, the nutrients produced by the degradation are released back to the cytoplasm and reused by the cells.
Paper: The Upstream Pathway of mTOR-Mediated Autophagy in Liver Diseases. Haojie Wang, et al. Cells. 2019 Dec;8(12):1597. PMC6953127, F1
Pathway figure: The Upstream Pathway of mTOR-Mediated Autophagy in Liver Diseases
